3-amino-5-hydroxybenzoate biosynthesis (MetaCyc pathway; reactions matched in BKMS-react)

1. ATP + kanosamine = ADP + kanosamine 6-phosphate
   enzyme: kanosamine kinase (EC 2.7.1.179)
   note: kanosamine 6-kinase, RifN Asm22; natural substrates
   ids: KEGG R06588; MetaCyc RXN-9581; SABIO-RK 6163; BRENDA BR50542
2. Iminoerythrose 4-phosphate + Phosphoenolpyruvate + H2O <=> AminoDAHP + Orthophosphate
   enzyme:  (EC 2.5.1); no enzyme assigned
   note: aminoDAHP synthase, RifH; natural substrates
   ids: KEGG R06591; MetaCyc RXN-9584
3. aldehydo-D-ribose 5-phosphate + 3-amino-3-deoxy-D-fructose 6-phosphate = D-sedoheptulose 7-phosphate + 1-deoxy-1-imino-D-erythrose 4-phosphate
   enzyme:  (EC 2.2.1)
   note: natural substrates
   ids: MetaCyc RXN-9583
4. Kanosamine 6-phosphate <=> Aminofructose 6-phosphate
   enzyme: no enzyme assigned;  (EC 5.3.1)
   note: phosphoglucose isomerase; natural substrates
   ids: KEGG R06589; MetaCyc RXN-9582
5. AminoDAHP <=> AminoDHQ + Orthophosphate
   enzyme: no enzyme assigned;  (EC 4.2.1.M26)
   note: aminoDHQ synthase, RifG Asm47; natural substrates
   ids: KEGG R06592; MetaCyc RXN-9585
6. AminoDHQ <=> 5-Amino-5-deoxy-3-dehydroshikimate + H2O
   enzyme:  (EC 4.2.1.M25); no enzyme assigned
   note: aminoDHQ dehydratase, RifJ Asm23; natural substrates
   ids: KEGG R06593; MetaCyc RXN-9586
7. 5-amino-5-deoxy-3-dehydroshikimate = 3-amino-5-hydroxybenzoate + H2O
   enzyme: 3-amino-5-hydroxybenzoate synthase (EC 4.2.1.144)
   note: AHBA synthase, RifK Asm24; natural substrates
   ids: KEGG R06595; MetaCyc RXN-9587; BRENDA BR50552
Gene names in square brackets are Swiss-Prot proteins with that EC number.